Pathway: Polyketide biosynthesis
Organism: Penicillium citrinum

Class: Polyketide biosynthesis

Member: Compactin nonaketide synthase, polyketide synthase component, gene mlcA, UniProt Q8J0F7, EC 2.3.1.-
  holo-[compactin nonaketide synthase] + 9 malonyl-CoA + 11 NADPH + 20 H(+) = dihydro-ML-236C-[compactin nonaketide synthase] + 9 CO2 + 11 NADP(+) + 9 CoA + 6 H2O [RHEA:57612]
  Cofactors: pantetheine 4'-phosphate
  Evidence for the pathway: curator inference
Member: Compactin diketide synthase mlcB, gene mlcB, UniProt Q8J0F5, EC 2.3.1.244
  holo-[2-methylbutanoate polyketide synthase] + 2 malonyl-CoA + S-adenosyl-L-methionine + 2 NADPH + 3 H(+) = (S)-2-methylbutanoyl-[2-methylbutanoate polyketide synthase] + S-adenosyl-L-homocysteine + 2 CO2 + 2 NADP(+) + 2 CoA + H2O [RHEA:42852] PMID:12172803
  Cofactors: pantetheine 4'-phosphate
  Function: Diketide synthase; part of the gene cluster that mediates the biosynthesis of compactin, also known as mevastatin or ML-236B, and which acts as a potent competitive inhibitor of HMG-CoA reductase (PubMed:12172803, PubMed:12242508). Compactin biosynthesis is performed in two stages (PubMed:12172803). The first stage is catalyzed by the nonaketide synthase mlcA, which belongs to type I polyketide synthases and catalyzes the iterative nine-step formation of the polyketide (PubMed:12172803). This PKS stage is completed by the action of dehydrogenase mlcG, which catalyzes the NADPH-dependent reduction of the unsaturated tetra-, penta- and heptaketide intermediates that arise during the mlcA-mediated biosynthesis of the nonaketide chain and leads to dihydro-ML-236C carboxylate (PubMed:12172803). Covalently bound dihydro-ML-236C carboxylate is released from mlcA by the mlcF esterase (PubMed:12172803). Conversion of dihydro-ML-236C carboxylate into ML-236A carboxylate is subsequently performed with the participation of molecular oxygen and P450 monoogygenase mlcC (PubMed:12172803). Finally, mlcH performs the conversion of ML-236A carboxylate to ML-236B/compactin carboxylate through the addition of the side-chain diketide moiety produced by the diketide synthase mlcB (PubMed:12172803).
  Evidence for the pathway: curator inference
Member: Dihydro-ML-236C monooxygenase mlcC, gene mlcC, UniProt Q8J0F6, EC 1.14.14.-
  dihydro-ML-236C carboxylate + reduced [NADPH--hemoprotein reductase] + O2 = ML-236C carboxylate + oxidized [NADPH--hemoprotein reductase] + 2 H2O + H(+) [RHEA:57620]
  ML-236C carboxylate + reduced [NADPH--hemoprotein reductase] + O2 = ML-236A carboxylate + oxidized [NADPH--hemoprotein reductase] + H2O + H(+) [RHEA:57632]
  Cofactors: heme
  Location: Endoplasmic reticulum membrane; Single-pass type II membrane protein
  Evidence for the pathway: curator inference
Member: 3-hydroxy-3-methylglutaryl coenzyme A reductase mlcD, gene mlcD, UniProt Q8J0F4, EC 1.1.1.34
  (R)-mevalonate + 2 NADP(+) + CoA = (3S)-3-hydroxy-3-methylglutaryl-CoA + 2 NADPH + 2 H(+) [RHEA:15989]
  Location: Endoplasmic reticulum membrane; Multi-pass membrane protein
  Function: HMG-CoA reductase; part of the gene cluster that mediates the biosynthesis of compactin, also known as mevastatin or ML-236B, and which acts as a potent competitive inhibitor of HMG-CoA reductase (PubMed:12172803, PubMed:12242508). Compactin biosynthesis is performed in two stages (PubMed:12172803). The first stage is catalyzed by the nonaketide synthase mlcA, which belongs to type I polyketide synthases and catalyzes the iterative nine-step formation of the polyketide (PubMed:12172803). This PKS stage is completed by the action of dehydrogenase mlcG, which catalyzes the NADPH-dependent reduction of the unsaturated tetra-, penta- and heptaketide intermediates that arise during the mlcA-mediated biosynthesis of the nonaketide chain and leads to dihydro-ML-236C carboxylate (PubMed:12172803). Covalently bound dihydro-ML-236C carboxylate is released from mlcA by the mlcF esterase (PubMed:12172803). Conversion of dihydro-ML-236C carboxylate into ML-236A carboxylate is subsequently performed with the participation of molecular oxygen and P450 monoogygenase mlcC (PubMed:12172803). Finally, mlcH performs the conversion of ML-236A carboxylate to ML-236B/compactin carboxylate through the addition of the side-chain diketide moiety produced by the diketide synthase mlcB (PubMed:12172803). HMG-CoA reductase mlcD may act as a down-regulator of compactin production and is involved in conferring resistance to ML-236B/compactin (PubMed:12242508).
  Evidence for the pathway: curator inference
Member: Esterase mlcF, gene mlcF, UniProt Q8J0F8, EC 3.1.2.-
  dihydro-ML-236C-[compactin nonaketide synthase] + H2O = holo-[compactin nonaketide synthase] + dihydro-ML-236C carboxylate + H(+) [RHEA:57616]
  Evidence for the pathway: curator inference
Member: Compactin nonaketide synthase, enoyl reductase component, gene mlcG, UniProt Q8J0F9, EC 2.3.1.-
  holo-[compactin nonaketide synthase] + 9 malonyl-CoA + 11 NADPH + 20 H(+) = dihydro-ML-236C-[compactin nonaketide synthase] + 9 CO2 + 11 NADP(+) + 9 CoA + 6 H2O [RHEA:57612]
  Evidence for the pathway: experimental (PMID:12172803)
Member: ML-236A carboxylate methylbutanoyltransferase mlcH, gene mlcH, UniProt Q8J0G0, EC 2.3.1.-
  ML-236A carboxylate + (S)-2-methylbutanoyl-[2-methylbutanoate polyketide synthase] = mevinic carboxylate + holo-[2-methylbutanoate polyketide synthase] [RHEA:57636]
  Function: Compactin diketide synthase; part of the gene cluster that mediates the biosynthesis of compactin, also known as mevastatin or ML-236B, and which acts as a potent competitive inhibitor of HMG-CoA reductase (PubMed:12172803). Compactin biosynthesis is performed in two stages (PubMed:12172803). The first stage is catalyzed by the nonaketide synthase mlcA, which belongs to type I polyketide synthases and catalyzes the iterative nine-step formation of the polyketide (PubMed:12172803). This PKS stage is completed by the action of dehydrogenase mlcG, which catalyzes the NADPH-dependent reduction of the unsaturated tetra-, penta- and heptaketide intermediates that arise during the mlcA-mediated biosynthesis of the nonaketide chain and leads to dihydro-ML-236C carboxylate (PubMed:12172803). Covalently bound dihydro-ML-236C carboxylate is released from mlcA by the mlcF esterase (PubMed:12172803). Conversion of dihydro-ML-236C carboxylate into ML-236A carboxylate is subsequently performed with the participation of molecular oxygen and P450 monoogygenase mlcC (PubMed:12172803). Finally, mlcH performs the conversion of ML-236A carboxylate to ML-236B/compactin carboxylate through the addition of the side-chain diketide moiety produced by the diketide synthase mlcB (PubMed:12172803).
  Evidence for the pathway: curator inference (PMID:12172803)
